Compound: 1-Phosphatidyl-1D-myo-inositol 3,5-bisphosphate
KEGG compound C11556
Also called: 1,2-Diacyl-sn-glycero-3-phospho-(1'-myo-inositol-3',5'-bisphosphate)

Properties
* Formula: C11H19O19P3R2

Reactions
* ATP + 1-Phosphatidyl-1D-myo-inositol 3-phosphate <=> ADP + 1-Phosphatidyl-1D-myo-inositol 3,5-bisphosphate (R05802, EC 2.7.1.150)
* 1-Phosphatidyl-1D-myo-inositol 3,5-bisphosphate + H2O <=> 1-Phosphatidyl-1D-myo-inositol 5-phosphate + Orthophosphate (R10928, EC 3.1.3.95)
* 1-Phosphatidyl-1D-myo-inositol 3,5-bisphosphate + H2O <=> 1-Phosphatidyl-1D-myo-inositol 3-phosphate + Orthophosphate (R12124, EC 3.1.3.-)

Pathways
* Inositol phosphate metabolism (map00562)
* Metabolic pathways (map01100)
* Calcium signaling pathway (map04020)
* Phosphatidylinositol signaling system (map04070)
* Endocytosis (map04144)

Networks
* Calcium signaling (nt06528)
* Lysosome (nt06551)

Classification
* Lipids > GP  Glycerophospholipids > GP08 Glycerophosphoinositol bisphosphates > GP0801 Diacylglycerophosphoinositol bisphosphates

Comment
* Generic compound in reaction hierarchy

Cross-references
* PubChem: 13723
* ChEBI: 16851
